The Cobalt Bisdicarbollide Chaotropic Carrier (CBCC) Family (TC 2.B.96)
============================================================

Transporter Classification Database family. Class 2: Electrochemical Potential-driven Transporters; subclass 2.B: Nonribosomally synthesized porters.

The Cobalt Bisdicarbollide Chaotropic Carrier (CBCC) Family Cobalt bisdicarbollides (COSANs) are inorganic boron-based anions that had been previously reported to permeate by themselves through lipid bilayer membranes, a propensity that is related to their superchaotropic character. Chen et al. 2023 introduced their use as selective and efficient molecular carriers of otherwise impermeable hydrophilic oligopeptides through both artificial and cellular membranes, without causing membrane lysis or poration at low micromolar carrier concentrations. COSANs transport arginine-rich and lysine-rich peptides, whereas low-molecular-weight analytes such as amino acids and neutral/anionic cargos (phalloidin and BSA) are not transported. In addition to the unsubstituted isomers (known as ortho- and meta-COSAN), four derivatives bearing organic substituents or halogen atoms have been evaluated, and all six of them surpass established carriers such as pyrenebutyrate in terms of activity. U-tube experiments and black lipid membrane conductance measurements established that transport across model membranes is mediated by a molecular carrier mechanism. Transport experiments in living cells showed that a fluorescent peptide cargo, FITC-Arg(8), is delivered into the cytosol.